Text mining of the figure suggests these Homo sapiens genes: RIT2, RIT1, DDIT3, ANKRD2

Caption: The imidazole ring of GTP is hydrolytically removed by GTP Cyclohydrolase II (rxn. 1; ribA) yielding 2,5-diamino-6-ribosylamino-4(3H)-pyrimidinone-5’-phosphate (DARPP), formate and pyrophosphate. DARPP is converted to 5-amino-6-ribitylamino-2,4(1H,3H)-pyrimidinedione-5’-phosphate (ARPP) by fused diaminohydroxyphosphoribosylaminopyrimidine deaminase/5-amino-6-ribitylamino-2,4(1H,3H)-pyrimidinedione reductase (rxns. 2; both ribD). Separately, ribulose-5-phosphate (R5P) is converted to L-3,4-dihydroxy-2-butanone-4-phosphate (DHBP) and formate by L-3,4-dihydroxy-2-butanone-4-phosphate synthase (rxn. 3; ribB). ARPP and DHPB are dephosphorylated and then condensed by DMRL synthase (rxn. 4; ribE) producing 6,7-dimethyl-8-ribityllumazine (DMRL).
Paper: Seamless assembly of DNA parts into functional devices and higher order multi-device systems. Jeffrey Carl Braman, et al. PLoS One. 2019;14(6):e0199653. PMC6599225, F5
Pathway figure: Seamless assembly of DNA parts into functional devices and higher order multi-device systems
